Imatinib and chronic myeloid leukemia
Organism: Homo sapiens. WikiPathways WP3640.
Classified as: chronic myeloid leukemia; hematopoietic stem cell; monocyte; disease pathway; chronic myeloid leukemia pathway; myeloid leukocyte; erythrocyte

Hematopoietic Stem Cells found in bone marrow can differentiate into Monocytes and Erythrocytes, or in the case of Chronic Myeloid Leukemia (CML), they can continue to proliferate, undifferentiated, in blood. CML is caused by the Philadelphia translocation (Ph), which puts ABL behind BCR. The BRC-ABL fusion is a constitutively on tyrosine kinase that indirectly counteracts erythroid differentiation, thus promoting the continued proliferation underlying CML. Imatinib is a tyrosine kinase inhibitor that binds ABL and in turn promotes healthy erythroid differentiation by counteracting BRC-ABL activity. Imatinib resistance can be conferred by the over-expression of ABC drug transporters and competitive binding kinases.


The pathway diagram above aligns molecules with the cell fates they promote, to help keep track of inhibition-of-inhibition-of-inhibition sequences, for example. The known mechanisms of imatinib resistance are at the bottom, under CML cell fate and are shown interacting with imatinib, which is under the erythrocyte cell fate. 

Proteins on this pathway have targeted assays available via the CPTAC Assay Portal.

Steps of the pathway (the order is not curated; it follows the arrows of the diagram):
1. vesicle -> vesicle
2. SPRED2 -> [Erythroid differentiation]
3. LYL1 -> [Erythroid differentiation]
4. LYL1 -| [Monocyte differentiation]
5. FLT1 -> [Monocyte differentiation]
6. CSF1R -> GAB2
7. GAB2 -> [Monocyte differentiation]
8. (PIM1, PIM2) -> MYC
9. MYC -> SKP2 (PMID 22710719)
10. MYC drives transcription or translation of PVT1 RNA (PMID 17503467)
11. SKP2 -| CDKN1B
12. CDKN1B -| [G1/S cell cycle transition]
13. [G1/S cell cycle transition] -> [Proliferation]
14. PVT1 RNA -> MYC
15. PVT1 RNA -> NOP2
16. FOXO3 drives transcription or translation of GADD45A (inhibited by MYC; PMID 21835778)
17. GADD45A -| [G1/S cell cycle transition]
18. (BCR, ABL1) -> SKP2
19. BCR is linked to ABL1
20. (ABCB1, ABCG2) -| Imatinib
21. Imatinib -| ABL1
22. Imatinib -| (KIT, PDGFRA, PDGFRB, CSF1R)

Gene products (21): BCR, PVT1, ABL1, MYC, ABCB1, ABCG2, KIT, PDGFRA, PDGFRB, CDKN1B, SKP2, CSF1R, GADD45A, FOXO3, NOP2, SPRED2, LYL1, PIM1, PIM2, GAB2, FLT1

Small molecules: Imatinib

Linked pathways: Erythroid differentiation; Proliferation; G1/S cell cycle transition; Monocyte differentiation
Diagram labels: Proliferating CML cell; Differentiated erythrocyte; Monocyte; Blood; Bone marrow; Hematopoietic stem cell (HSC); Transport; Competitive binding
Literature for components:
- PVT1 RNA: PMID 25883951
- SKP2: PMID 15833859
References:
- Daub H et al. (2004) Strategies to overcome resistance to targeted protein kinase inhibitors. Nat Rev Drug Discov. PMID 15573099
- Colombo T et al. (2015) PVT1: a rising star among oncogenic long noncoding RNAs. Biomed Res Int. PMID 25883951
- Amente S et al. (2011) Myc and PI3K/AKT signaling cooperatively repress FOXO3a-dependent PUMA and GADD45a gene expression. Nucleic Acids Res. PMID 21835778
- Carramusa L et al. (2007) The PVT-1 oncogene is a Myc protein target that is overexpressed in transformed cells. J Cell Physiol. PMID 17503467
- Eechoute K et al. (2011) Drug transporters and imatinib treatment: implications for clinical practice. Clin Cancer Res. PMID 21163869
- Gómez-Casares MT et al. (2013) MYC antagonizes the differentiation induced by imatinib in chronic myeloid leukemia cells through downregulation of p27(KIP1.). Oncogene. PMID 22710719
- Scheinfeld N (2006) A comprehensive review of imatinib mesylate (Gleevec) for dermatological diseases. J Drugs Dermatol. PMID 16485879
- Andreu EJ et al. (2005) BCR-ABL induces the expression of Skp2 through the PI3K pathway to promote p27Kip1 degradation and proliferation of chronic myelogenous leukemia cells. Cancer Res. PMID 15833859